# naldemedine
Type: synthetic organic, approved drug

Targets:
δ receptor [OPRD1] (antagonist, selective; pKi 9.0; human; PMID 30446313)
μ receptor [OPRM1] (antagonist, selective; pKi 8.9; human; PMID 30446313)